ATP + UDP = ADP + UTP ( Pyrimidine Nucleotides and Nucleosides metabolism )

Organism: Homo sapiens
Source: INOH (Pathway Commons 12) MI0031347

Steps:

Reaction 1: Phosphorylation
Reaction: ADP + UTP <=> ATP + UDP
Compartment: cell
Catalyst: NME3 | NME2 | NME5 | NME7 | NME6 | NME1 | NME4
Follows, from another pathway: ATP + UMP = ADP + UDP ( Pyrimidine Nucleotides and Nucleosides metabolism )

Genes (7): NME1, NME2, NME3, NME4, NME5, NME6, NME7